Possible mechanisms of fenofibrate during hepatic IR injury
Fenofibrate Ameliorates Hepatic Ischemia/Reperfusion Injury in Mice: Involvements of Apoptosis, Autophagy, and PPAR-α Activation. Jie Zhang, et al. PPAR Res. 2021;2021:6658944. PMC7870311, F6

Possible mechanisms of fenofibrate during hepatic IR injury. In our IR-induced liver injury model, activated Kupffer cells promoted the release of proinflammatory cytokines such as TNF-α, IL-1β, and IL-6 and production of ROS. Fenofibrate can activate PPAR-α via phosphorylating AMPK, collaboratively regulating inflammation response, apoptosis, and autophagy downstream. Furthermore, AMPK activation increased accumulation of Nrf-2 to reduce ROS generation. FF shows hepatoprotective effects against IR injury by inhibiting inflammation and attenuating apoptosis and autophagy through the AMPK/PPAR-α pathway.

Candidate Homo sapiens genes, from OCR of the figure and alias matching: IL6, IL16, TNF, PRKAG2, PRKAA1, PRKAA2, PRKAB1, PRKAB2, PRKAG1, PRKAG3, BCL2, BAX, PPARA
